Organism: Homo sapiens

Regulation collected from pathway and interaction resources:
KLF2 (Krueppel-like factor 2) represses transcription of [this gene product] [GEREDB, TRRUST, DoRothEA confidence D; PMID 20424164]
NR4A2 (Nuclear receptor subfamily 4 group A member 2) induces transcription of [this gene product] [ExTRI, NTNU.Curated; PMID 19861119]
Small molecules without a cited paper, each acts on [this gene product]: 6450551 [CancerDrugsDB]
Binding partners, no direction known: S100A7 [BioGRID, HINT, HPRD, SPIKE; PMID 10331666, 12839573, 16189514]

Intercellular roles and location: extracellular, intracellular, receptor, secreted

Target: FABP5
Identifier: Q01469
Protein name: Fatty acid-binding protein 5